Type: synthetic organic

Targets:
 (pIC50 8.1; plasmodium falciparum w2; SYBR Green assay; PMID 24913172)
 (pIC50 8.1; plasmodium falciparum dd2; SYBR Green assay; PMID 24913172)
 (plasmodium falciparum nf54; Oocyst count: >90% reduction of oocyst numbers at a concentration of 500 nM; PMID 24913172)
 (pIC50 8.2; plasmodium falciparum 7g8; SYBR Green assay; PMID 24913172)
 (pIC50 7.9; plasmodium falciparum tm91c235; SYBR Green assay; PMID 24913172)
 (pIC50 7.8; plasmodium falciparum nf54; SYBR Green assay; PMID 24913172)
 (pIC50 8.1; plasmodium falciparum k1; SYBR Green assay; PMID 24913172)
 (pIC50 8.7; plasmodium yoelii; Sporozoite hepatocyte invasion assay; PMID 24913172)
 (pIC50 8.0; plasmodium falciparum d6; SYBR Green assay; PMID 24913172)
 (plasmodium falciparum nf54; Giemsa-stained blood film counts: potent inhibiton of gametocyte maturation at concentrations as low as 50 nM; PMID 24913172)
 (pIC50 8.1; plasmodium falciparum fcr3; SYBR Green assay; PMID 24913172)
 (pIC50 8.1; plasmodium falciparum 3d7; SYBR Green assay; PMID 24913172)
 (pIC50 7.8; plasmodium falciparum hb3; SYBR Green assay; PMID 24913172)

Ligand: ganaplacide